MNXR139817: glucosaminate ammonia-lyase

Reaction: (4S,5R)-4,5,6-trihydroxy-2-iminohexanoate (MNXM146325) + H2O (WATER) = 2-dehydro-3-deoxy-D-gluconate (MNXM440) + NH4(+) (MNXM729302)
Mass and charge balanced.
Compounds:
- (4S,5R)-4,5,6-trihydroxy-2-iminohexanoate (MNXM146325; chebi:131707), C6H11NO5, charge 0, SMILES [NH2+]=C(C[C@H](O)[C@H](O)CO)C(=O)[O-]
- H2O (WATER; mnx:WATER), H2O, charge 0, SMILES [H]O[H]
- 2-dehydro-3-deoxy-D-gluconate (MNXM440; chebi:57990), C6H9O6, charge -1, SMILES O=C([O-])C(=O)C[C@H](O)[C@H](O)CO
- NH4(+) (MNXM729302; chebi:28938), H4N, charge 1, SMILES [H][N+]([H])([H])[H]
EC numbers: 4.3.1.9 (glucosaminate ammonia-lyase)

The same reaction in each source database:
- KEGG R10775: (4S,5R)-4,5,6-Trihydroxy-2-iminohexanoate + H2O <=> 2-Dehydro-3-deoxy-D-gluconate + Ammonia
- MetaCyc RXN-15573: (4S,5R)-4,5,6-trihydroxy-2-iminohexanoate + H2O + H+ => 2-dehydro-3-deoxy-D-gluconate + ammonium
- Rhea 49544: (4S,5R)-4,5,6-trihydroxy-2-iminohexanoate + H2O = 2-dehydro-3-deoxy-D-gluconate + NH4(+)
- ModelSEED rxn42953: H2O + (4S,5R)-4,5,6-trihydroxy-2-iminohexanoate = NH3 + 2-keto-3-deoxygluconate
